Reaction: H(+) + nicotinamide + N(omega)-(ADP-D-ribosyl)-L-arginine = L-arginine + NAD(+)
Mass and charge balanced.
Compounds:
- H(+) (MNXM1; mnx:PROTON), H, charge 1, SMILES [H+]
- nicotinamide (MNXM216; chebi:17154), C6H6N2O, charge 0, SMILES NC(=O)C1=CC=CN=C1
- N(omega)-(ADP-D-ribosyl)-L-arginine (MNXM3308; chebi:60267), C21H34N9O15P2, charge -1, SMILES NC1=NC=NC2=C1N=CN2[C@@H]1O[C@H](COP(=O)([O-])OP(=O)([O-])OC[C@H]2O[C@H](NC(=[NH2+])NCCC[C@H]([NH3+])C(=O)[O-])[C@H](O)[C@@H]2O)[C@@H](O)[C@H]1O
- L-arginine (MNXM739527; chebi:32682), C6H15N4O2, charge 1, SMILES NC(=[NH2+])NCCC[C@H]([NH3+])C(=O)[O-]
- NAD(+) (MNXM8; chebi:57540), C21H26N7O14P2, charge -1, SMILES NC(=O)C1=CC=C[N+]([C@@H]2O[C@H](COP(=O)([O-])OP(=O)([O-])OC[C@H]3O[C@@H](N4C=NC5=C4N=CN=C5N)[C@H](O)[C@@H]3O)[C@@H](O)[C@H]2O)=C1

The same reaction in each source database:
- ModelSEED: NAD + L-Arginine = H+ + Nicotinamide + N(omega)-(ADP-D-ribosyl)-L-arginine

Names: NAD+:L-arginine ADP-D-ribosyltransferase; NAD(+)--protein-arginine ADP-ribosyltransferase
EC numbers: 2.4.2.31 (NAD(+)--protein-arginine ADP-ribosyltransferase)
Source identifiers: ModelSEED rxn00397
MetaNetX MNXR134220
